Glycerol degradation via glycerol kinase pathway in Streptococcus pneumoniae serotype 2 (strain D39 / NCTC 7466)

Class: Polyol metabolism

Sub-pathway: sn-glycerol 3-phosphate from glycerol
Step 1 of 1: Glycerol kinase, gene glpK (SPD_2013), UniProt Q04HZ0, EC 2.7.1.30
  glycerol + ATP = sn-glycerol 3-phosphate + ADP + H(+) [RHEA:21644]
  Regulation: Activated by phosphorylation and inhibited by fructose 1,6-bisphosphate (FBP).
  Function: Key enzyme in the regulation of glycerol uptake and metabolism. Catalyzes the phosphorylation of glycerol to yield sn-glycerol 3-phosphate.
  Evidence for the pathway: by sequence model
